Text mining of the figure suggests these Homo sapiens genes: DDC, C2, MAOA

Caption: Schematic representation of the major steps in the serotonergic metabolic pathway in neuorendocrine cells (A). A PET compartmental model should be versatile enough to take these processes into account, while still minimizing the amount of parameters to be fitted. The 2-tissue compartment (2TC) model with an efflux (kloss) parameter is a potential model describing the important processes in the neuroendocrine cell (B).
Paper: [11C]5-Hydroxy-tryptophan model for quantitative assessment of in vivo serotonin biosynthesis, retention and degradation in the endocrine pancreas. Mark Lubberink, et al. Am J Nucl Med Mol Imaging. 2020;10(5):226-234. PMC7675115, F1
Pathway figure: Major steps in the serotonergic metabolic pathway in neuorendocrine cells (A)
